Reaction: L-histidine (MNXM1107769) [side 1] + L-cysteine (MNXM738068) [side 2] = L-histidine (MNXM1107769) [side 2] + L-cysteine (MNXM738068) [side 1]
Mass and charge balanced. Transport between compartments.
Compounds:
- L-histidine (MNXM1107769; chebi:57595), C6H9N3O2, charge 0, SMILES [NH3+][C@@H](CC1=CNC=N1)C(=O)[O-]
- L-cysteine (MNXM738068; chebi:35235), C3H7NO2S, charge 0, SMILES [NH3+][C@@H](CS)C(=O)[O-]

The same reaction in each source database:
- BiGG: L-Histidine [cytosol] + L-Cysteine [extracellular] = L-Cysteine [cytosol] + L-Histidine [extracellular]
- VMH: L-cysteine [cytosol] + L-histidine [extracellular] => L-cysteine [extracellular] + L-histidine [cytosol]

Names: Amino Acid-Polyamine-Organocation (APC)
EC numbers: 2.A.3.8.15
Source identifiers: BiGG r2048, VMH r2048
MetaNetX MNXR105957
